Organism: Homo sapiens
Modification: phosphorylation

Substrates and sites (the sources may list a subunit or partner of the modifying enzyme):
CDK1: Tyr4 [HPRD, PhosphoSite, REACH, RLIMS-P, SIGNOR, Sparser; PMID 20395957, 25149538]
EIF2A: Ser51 [KEA; PMID 15314157]
[this protein]: Ser6 [PhosphoSite]; Ser83 [HPRD, KEA, PhosphoSite, SIGNOR, phosphoELM; PMID 11152499]; Thr88 [KEA, PhosphoSite, SIGNOR, phosphoELM; PMID 11152499]; Thr89 [HPRD, KEA, PhosphoSite, SIGNOR, phosphoELM; PMID 11152499]; Thr90 [HPRD, KEA, PhosphoSite, RLIMS-P, SIGNOR, phosphoELM; PMID 11152499]; Tyr101 [HPRD, KEA, PhosphoSite, SIGNOR, phosphoELM; PMID 16373505]; Tyr162 [HPRD, KEA, PhosphoSite, SIGNOR, phosphoELM; PMID 16373505]; Ser242 [HPRD, KEA, PhosphoSite, SIGNOR, phosphoELM; PMID 11152499, 8887659, 9528799]; Thr255 [HPRD, KEA, PhosphoSite, SIGNOR, phosphoELM; PMID 11152499, 8887659, 9528799]; Thr258 [HPRD, KEA, PhosphoSite, SIGNOR, phosphoELM; PMID 20068231, 8887659, 9528799, 11337501, 11152499]; Tyr293 [HPRD, KEA, PhosphoSite, SIGNOR, phosphoELM; PMID 16373505]; Thr446 [HPRD, KEA, PhosphoSite, REACH, RLIMS-P, SIGNOR, Sparser, phosphoELM; PMID 11337501, 16179259, 19043413, 21418572, 23202496, 23399035, 23557442, 25360179, 25784705, 33552025, 9528799]; Thr451 [HPRD, KEA, PhosphoSite, RLIMS-P, SIGNOR, phosphoELM; PMID 11337501, 21192654, 21994559, 27088597, 28202752, 28300830]; Ser456 [KEA; PMID 16179259]
EIF2S1: Ser49 [HPRD, KEA, PhosphoNetworks, PhosphoSite, phosphoELM; PMID 16288713, 2116318, 3352609]; Ser52 [HPRD, KEA, PhosphoNetworks, PhosphoSite, REACH, RLIMS-P, SIGNOR, Sparser, phosphoELM; PMID 10542257, 16179258, 1677563, 9819435, 10504407, 11337501, 3352609, 8099443, 9930704, 12367520, 12737801, 16179259, 18096616, 19043413, 19259124, 19583950, 20040105, 20685959, 21368187, 21377708, 21418572, 21738672, 21899699, 22174864, 23056444, 23259068, 23399035, 23706307, 24178712, 24706853, 24909749, 25521494, 28167698, 28623239, 28670265, 28781602, 28919326, 30909383, 31626661, 31838023, 32455578, 32537501, 33236446, 33911136, 34315882, 8626809, 11432733]
IRS1: Ser312 [REACH, RLIMS-P, SIGNOR, Sparser; PMID 20685959, 28779021, 30071259]
KDM4C: Ser918 [PhosphoSite, REACH, SIGNOR, Sparser; PMID 31888886, 32723561]
MAPT: Ser262 [PhosphoSite]; Ser356 [PhosphoSite]; Ser597 [HPRD, PhosphoSite, phosphoELM]; Ser691 [HPRD, PhosphoSite]
NFKBIA: Ser32 [HPRD, KEA, PhosphoSite, RLIMS-P, SIGNOR, phosphoELM; PMID 10723127, 8601309, 9214631, 9721103, 10398585, 12138192, 12403772, 16007147, 7796813, 8657102]
PPP2R5A: Ser28 [HPRD, KEA, PhosphoSite, RLIMS-P, SIGNOR, phosphoELM; PMID 10866685, 18957415]
SPHK1: Ser225 [REACH, SIGNOR; PMID 32801355]
STAT3: Tyr705 [REACH, SIGNOR; PMID 25360179]; Ser727 [NCI-PID, REACH, SIGNOR; PMID 11404481, 25360179, 9343414]
TP53: Ser392 [HPRD, KEA, PhosphoSite, REACH, SIGNOR, Sparser, phosphoELM; PMID 10348343, 10747897, 10884347, 19413330, 1088347, 16083285, 16552184, 9315650, 10935507, 17451862, 21994612, 24283650, 31163577, 32032660, 32813746, 33411764, 34216619]

Enzyme: EIF2AK2
Protein name: Interferon-induced, double-stranded RNA-activated protein kinase